A drug

## Properties
- Formula: C20H24Cl2N10
- Exact mass: 474.1562
- Mol weight: 475.37

## Efficacy
- Antifungal, Antiseptic

This drug is Picloxydine (INN).
KEGG drug D07415

## Classification
- Anatomical Therapeutic Chemical (ATC) classification > S SENSORY ORGANS > S01 OPHTHALMOLOGICALS > S01A ANTIINFECTIVES > S01AX Other antiinfectives > S01AX16 Picloxydine

## Comment
- Biguanide
- ATC code: S01AX16

## Cross-references
- CAS: 5636-92-0
- PubChem: 51091750
- LigandBox: D07415
- J-GLOBAL: J221.663I
